a mature peptidoglycan strand with 1,6-anhydro-MurNAc terminus (cpd32570) in ModelSEED biochemistry

formula C37H56N7O20R, charge -2; SMILES *O[C@H]1[C@H](O)[C@@H](NC(C)=O)[C@H](O[C@@H]2C3COC(O3)[C@H](NC(C)=O)[C@H]2O[C@H](C)C(=O)N[C@@H](C)C(=O)N[C@H](CCC(=O)N[C@@H](CCC[C@@H]([NH3+])C(=O)[O-])C(=O)N[C@H](C)C(=O)[O-])C(=O)[O-])O[C@@H]1CO

MetaCyc CPD-18806

Formed in:
- a mature peptidoglycan (meso-diaminopimelate containing) <=> a mature peptidoglycan strand with 1,6-anhydro-MurNAc terminus + a mature peptidoglycan strand with GlcNAc terminus (rxn45884, EC 4.2.2.n2)
- a nascent peptidoglycan (meso-DAP containing) <=> a mature peptidoglycan strand with 1,6-anhydro-MurNAc terminus + a nascent peptidoglycan (meso-DAP containing) with GlcNAc terminus (rxn47317)